IMP biosynthesis via de novo pathway in Hahella chejuensis (strain KCTC 2396)

Class: Purine metabolism

Sub-pathway: 5-amino-1-(5-phospho-D-ribosyl)imidazole-4-carboxamide from 5-amino-1-(5-phospho-D-ribosyl)imidazole-4-carboxylate
Step 1 of 2: Phosphoribosylaminoimidazole-succinocarboxamide synthase, gene purC (HCH_04904), UniProt Q2SCM9, EC 6.3.2.6
  5-amino-1-(5-phospho-D-ribosyl)imidazole-4-carboxylate + L-aspartate + ATP = (2S)-2-[5-amino-1-(5-phospho-beta-D-ribosyl)imidazole-4-carboxamido]succinate + ADP + phosphate + 2 H(+) [RHEA:22628]
  Evidence for the pathway: by sequence model

Sub-pathway: N(2)-formyl-N(1)-(5-phospho-D-ribosyl)glycinamide from N(1)-(5-phospho-D-ribosyl)glycinamide (formate route)
Step 1 of 1: Formate-dependent phosphoribosylglycinamide formyltransferase, gene purT (HCH_02199), UniProt Q2SJZ8, EC 6.3.1.21
  N(1)-(5-phospho-beta-D-ribosyl)glycinamide + formate + ATP => N(2)-formyl-N(1)-(5-phospho-beta-D-ribosyl)glycinamide + ADP + phosphate + H(+) [RHEA:24829]
  Function: Involved in the de novo purine biosynthesis. Catalyzes the transfer of formate to 5-phospho-ribosyl-glycinamide (GAR), producing 5-phospho-ribosyl-N-formylglycinamide (FGAR). Formate is provided by PurU via hydrolysis of 10-formyl-tetrahydrofolate.
  Evidence for the pathway: by sequence model

Sub-pathway: 5-amino-1-(5-phospho-D-ribosyl)imidazole from N(2)-formyl-N(1)-(5-phospho-D-ribosyl)glycinamide
Step 1 of 2: Phosphoribosylformylglycinamidine synthase, gene purL (HCH_02192), UniProt Q2SK05, EC 6.3.5.3
  N(2)-formyl-N(1)-(5-phospho-beta-D-ribosyl)glycinamide + L-glutamine + ATP + H2O = 2-formamido-N(1)-(5-O-phospho-beta-D-ribosyl)acetamidine + L-glutamate + ADP + phosphate + H(+) [RHEA:17129]
  Location: Cytoplasm
  Evidence for the pathway: by sequence model
Step 2 of 2: Phosphoribosylformylglycinamidine cyclo-ligase, gene purM (HCH_01906), UniProt Q2SKT3, EC 6.3.3.1
  2-formamido-N(1)-(5-O-phospho-beta-D-ribosyl)acetamidine + ATP = 5-amino-1-(5-phospho-beta-D-ribosyl)imidazole + ADP + phosphate + H(+) [RHEA:23032]
  Location: Cytoplasm
  Evidence for the pathway: by sequence model
